Text mining of the figure suggests these Homo sapiens genes: GPER1, ANGPT1, ANGPT2, ANGPT4, AREG, BDNF, CSF1, EFNA1, EFNA2, EFNA3, EFNA4, EFNA5, EGF, EREG, FGF1, FGF10, FGF16, FGF17, FGF18, FGF19, FGF2, FGF20, FGF21, FGF22, FGF23, FGF3, FGF4, FGF5, FGF6, FGF7, FGF8, FGF9, FLT3LG, HGF, IGF1, IGF2, INS, KITLG, NGF, NTF3, NTF4, PDGFA, PDGFB, PDGFC, PDGFD, PGF, TGFA, VEGFA, VEGFB, VEGFC, VEGFD, TF, FOS, FOSB, JUN, JUNB, JUND

Caption: Genomic and non-genomic effects of hormonal signaling. Several hormone pathways exist. Ligand-bound nuclear hormone receptors (R) can either directly activate hormone response elements (HREs), located on the regulatory sequences of target genes, or they bind to other transcription factors (e.g., AP-1). Intracellular nuclear receptors can also be activated in the absence of hormone via growth factors (e.g., EGF) via kinase-mediated phosphorylation (ligand-independent pathway). In the presence of hormone, receptors may also regulate mtDNA transcription. Hormone-activated membrane receptors activate protein-kinase cascades (e.g., MAPK signaling pathway) and regulate the levels of secondary messengers within the cell (e.g., Ca2+ intracellular influx via GPER1). R, hormone receptors (nuclear—blue, plasma membrane—green); HRE, hormone response elements; TF, transcription factor; K, kinase; P, phosphorylation
Paper: The Influence of Sex Hormones in Liver Function and Disease. Alvile Kasarinaite, et al. Cells. 2023 Jun;12(12). PMC10296738, F2
Pathway figure: Genomic and non-genomic effects of hormonal signaling
